Organism: Homo sapiens
Source: Phospho.ELM

Substrates and sites (8):
- TP53 (tumor protein p53): S215; S315
- LATS2 (large tumor suppressor kinase 2): S83
- CENPA (centromere protein A): S7
- AURKA (aurora kinase A): S226; S98; S342; S67; S391; S104; T288; S41; S266; S10; S278; T16; T287; S83
- BRCA1 (BRCA1 DNA repair associated): S308
- CDC25B (cell division cycle 25B): S353
- P68431: S11
- MBD3 (methyl-CpG binding domain protein 3): S24

Kinase or kinase group: Aurora A
